Organism: Vesicomyosocius okutanii subsp. Calyptogena okutanii (strain HA)

Sub-pathway: L-tryptophan from chorismate
Step 2 of 5: Anthranilate phosphoribosyltransferase, gene trpD (COSY_0117), UniProt A5CXR3, EC 2.4.2.18
  N-(5-phospho-beta-D-ribosyl)anthranilate + diphosphate = 5-phospho-alpha-D-ribose 1-diphosphate + anthranilate [RHEA:11768]
  Cofactors: Mg(2+)
  Function: Catalyzes the transfer of the phosphoribosyl group of 5-phosphorylribose-1-pyrophosphate (PRPP) to anthranilate to yield N-(5'-phosphoribosyl)-anthranilate (PRA).
  Evidence for the pathway: by sequence model
Step 5 of 5: Tryptophan synthase alpha chain, gene trpA (COSY_0927), UniProt A5CVK4, EC 4.2.1.20
  (1S,2R)-1-C-(indol-3-yl)glycerol 3-phosphate + L-serine = D-glyceraldehyde 3-phosphate + L-tryptophan + H2O [RHEA:10532]
  Evidence for the pathway: by sequence model
Step 5 of 5: Tryptophan synthase beta chain, gene trpB (COSY_0933), UniProt A5CVH4, EC 4.2.1.20
  (1S,2R)-1-C-(indol-3-yl)glycerol 3-phosphate + L-serine = D-glyceraldehyde 3-phosphate + L-tryptophan + H2O [RHEA:10532]
  Cofactors: pyridoxal 5'-phosphate
  Function: The beta subunit is responsible for the synthesis of L-tryptophan from indole and L-serine.
  Evidence for the pathway: by sequence model

Pathway: L-tryptophan biosynthesis (amino-acid biosynthesis) in Vesicomyosocius okutanii subsp. Calyptogena okutanii (strain HA).
